Curated chemical-gene interactions, Comparative Toxicogenomics Database
Organism: Mus musculus

The compound affects the activity of protein:
- Cacna1g (PMID 16326920)

The compound affects the folding of protein:
- Trp53 (PMID 8467489)

Compound: Mercury Compounds (MeSH D017669)
